Pathway figure: Functional Relevance of Biased Signaling at the Angiotensin II Type 1 Receptor.
Paper: Functional Relevance of Biased Signaling at the Angiotensin II Type 1 Receptor. Douglas G. Tilley. Endocr Metab Immune Disord Drug Targets. ;11(2):99-111. PMC3924561, Fig. (1)
Candidate Homo sapiens genes, from OCR of the figure and alias matching: EIF4E, BAD, EGFR, HBEGF, RHOA

Caption: (A) Ang II-mediated stimulation of AT1R leads to the activation of both Gαq protein- and β-arrestin-mediated signaling pathways, each of which can induce protein synthesis through the activation of the ERK1/2-Mnk1-eIF4E pathway, though it is not known if the effects of each pathway are equivalent. Sequestration of ERK1/2 in the cytosol by β-arrestins prevents nuclear targeting and effects on gene expression and promotes anti-apoptotic signaling via p90RSK regulation of intracellular BAD targeting. β-arrestins 1 and 2 each interact with a number of proteins involved in receptor internalization, including c-Src, AP-2 and ARNO, which promote AT1R endocytosis following stimulation. Interaction with AIP4 promotes ubiquitination of TRPV4, a nonselective cation channel, promoting its internalization in conjunction with AT1R. A possible β-arrestin-Gaf-1-Rab11 complex may promote trafficking of internalized AT1R to the plasma membrane. (B) AT1R stimulation mediates hypertrophy via distinct mechanisms including transactivation of EGFR via either Gαq protein- or β-arrestin-mediated activation of the c-Src-MMP-HB-EGF shedding pathway, as well as Gαq protein-mediated activation of PKC signaling. Each signaling pathway results in ERK1/2 activation and an increase in hypertrophy, though the relative contributions of each pathway to the hypertrophic response in different cell types and pathological states, and whether they are equivalent responses, is unknown. (C) Activation of AT1R leads to Gαq protein-mediated increases in contractility via modulation of intracellular Ca2+ levels and PKC signaling. AT1R-β-arrestin-mediated signaling leads to activation of RhoA and ROCK, which subsequently contributes to stress fiber reorganization and membrane blebbing in HEK 293 cells. Whether these processes mediate contractility is not yet known. β-arrestins 1 and 2 each interact with a number of other proteins involved in cytoskeletal regulation, including actin, cofilin, PP2A and slingshot, which though coordinated action can lead to actin depolymerization and possible effects on contractility following AT1R stimulation.
